Organism: Homo sapiens
Modification: cleavage

Substrates and sites (the sources may list a subunit or partner of the modifying enzyme):
1. F5: Arg707 [SIGNOR; PMID 10026263]; Arg737 [SIGNOR; PMID 10026263]; Arg1046 [SIGNOR; PMID 10026263]; Arg1220 [SIGNOR; PMID 10026263]
2. F7: Arg212 [SIGNOR; PMID 12524220]
3. F8: Arg355 [SIGNOR; PMID 10350471]; Arg391 [SIGNOR; PMID 10350471]; Arg759 [SIGNOR; PMID 10350471]

Enzyme: F3
Protein name: Tissue factor